Pathway figure: Contribution of DCs and their expression of CCR7 to the pathogenesis of corneal and ocular surface inflammatory disease
Paper: The chemokine receptor CCR7 expressed by dendritic cells: A key player in corneal and ocular surface inflammation. Daniel R. Saban. Ocul Surf. ;12(2):87-99. PMC3986807, F1

Caption: Contribution of DCs and their expression of CCR7 to the pathogenesis of corneal and ocular surface inflammatory disease. DCs that populate the tissues of the ocular surface initiate this pathway via (1) capture of antigen (e.g,, microbial products, allergens, autoantigen, alloantigen, etc.) and subsequent migration to regional lymph nodes via a CCR7 mediated process. (2) Pathogenic T cells are then activated in the LN via migratory DCs and access the ocular surface tissues by way of systemic circulation. (3) Pathogenic T cells, in turn, cause disease by promoting a proinflammatory cascade (e.g., secretion of cytokines, recruitment of myeloid cells, etc.), and causing cytotoxicity of ocular cells.
